six6a (ZFIN:ZDB-GENE-040426-1282)
GO-CAM causal activity model. Organism: Danio rerio.

Annotated activities:
- six6a acts causally upstream of or within neural retina development [PMID 24875647]